Relations of Homo sapiens alpha-Neu5Ac-(2->3)-beta-D-Gal-(1->3)-[alpha-Neu5Ac-(2->6)]-beta-D-GalNAc-(1->4)-[alpha-Neu5Ac-(2->3)]-beta-D-Gal-(1->4)-beta-D-Glc-(1<->1')-Cer in Recon X, through Pathway Commons
The pairs below are inferred automatically from reactions and complexes. Any citations are for those, not for the pair itself.

alpha-Neu5Ac-(2->3)-beta-D-Gal-(1->3)-[alpha-Neu5Ac-(2->6)]-beta-D-GalNAc-(1->4)-[alpha-Neu5Ac-(2->3)]-beta-D-Gal-(1->4)-beta-D-Glc-(1<->1')-Cer is produced from CMP-N-acetyl-beta-neuraminate(2-); alpha-N-acetylneuraminosyl-(2->3)-beta-D-galactosyl-(1->3)-N-acetyl-beta-D-galactosaminyl-(1->4)-[alpha-N-acetylneuraminosyl-(2->3)]-beta-D-galactosyl-(1->4)-beta-D-glucosyl-(1<->1')-N-acylsphingosine(2-).
alpha-Neu5Ac-(2->3)-beta-D-Gal-(1->3)-[alpha-Neu5Ac-(2->6)]-beta-D-GalNAc-(1->4)-[alpha-Neu5Ac-(2->3)]-beta-D-Gal-(1->4)-beta-D-Glc-(1<->1')-Cer is used to produce alpha-Neu5Ac-(2->3)-beta-D-Gal-(1->3)-[alpha-Neu5Ac-(2->6)]-beta-D-GalNAc-(1->4)-[alpha-Neu5Ac-(2->8)-alpha-Neu5Ac-(2->3)]-beta-D-Gal-(1->4)-beta-D-Glc-(1<->1')-Cer; cytidine 5'-monophosphate(2-).
alpha-Neu5Ac-(2->3)-beta-D-Gal-(1->3)-[alpha-Neu5Ac-(2->6)]-beta-D-GalNAc-(1->4)-[alpha-Neu5Ac-(2->3)]-beta-D-Gal-(1->4)-beta-D-Glc-(1<->1')-Cer reacts with CMP-N-acetyl-beta-neuraminate(2-).